Data on one enzyme class from the literature (BRENDA) (part 2 of 4)

Inhibitors (-) (continued):
- S-adenosyl-L-homocysteine (inhibits in a concentration-dependent fashion in the presence of 0.025 mM [3H-CH3]S-adenosyl-L-methionine); Saccharomyces cerevisiae [Zheng 2006]
- S-adenosyl-L-homocysteine (inhibits methylation of GTP in the presence of 0.005 mM S-adenosyl-L-methionine); Encephalitozoon cuniculi [Hausmann 2005]
- S-adenosyl-L-homocysteine (product inhibition, competitive); Vaccinia virus, Avian orthoavulavirus 1, Saccharomyces cerevisiae [Pugh 1982, Martin 1975b, Pugh 1977, Locht 1983]
- S-Adenosyl-L-homocysteine structural analogues; Vaccinia virus, Avian orthoavulavirus 1 [Pugh 1982, Pugh 1977]
- S-Adenosyl-L-homocysteine sulfone; Vaccinia virus [Cong 1992]
- S-Adenosyl-L-homocysteine sulfone (strong); Avian orthoavulavirus 1 [Pugh 1977]
- S-Adenosyl-L-homocysteine sulfone (weak); Vaccinia virus [Pugh 1982]
- S-adenosyl-L-homocysteine sulfoxide; Vaccinia virus [Cong 1992]
- S-adenosyl-L-homocysteine sulfoxide (strong); Avian orthoavulavirus 1 [Pugh 1977]
- S-adenosyl-L-homocysteine sulfoxide (weak); Vaccinia virus [Pugh 1982]
- S-Aristeromycinyl-L-homocysteine; Vaccinia virus, Avian orthoavulavirus 1 [Pugh 1982, Cong 1992, Pugh 1977]
- S-Inosyl-L-homocysteine (weak); Vaccinia virus [Pugh 1982]
- S-Tubercidinyl-L-homocysteine; Vaccinia virus [Cong 1992]
- S-Tubercidinyl-L-homocysteine (strong); Avian orthoavulavirus 1 [Pugh 1977]
- S-Tubercidinyl-L-homocysteine (weak); Vaccinia virus [Pugh 1982]
- sinefungin; Vaccinia virus, Encephalitozoon cuniculi, Dengue virus, Chikungunya virus [Martin 1975a, Cong 1992, Hausmann 2005, Selisko 2010, Chung 2010, Kaur 2018]
- sinefungin (98.2% inhibition at 0.05 mM); Homo sapiens, Severe acute respiratory syndrome-related coronavirus [Aouadi 2017]
- sinefungin (IC50 value 0.00169 microM in yeast cell-based assay); Severe acute respiratory syndrome-related coronavirus [Sun 2014]
- sinefungin (extremely potent inhibitor, binds 900fold more avidly than S-adenosylhomocysteine or S-adenosylmethionine, sensitivity to growth inhibition is diminished when Abd1 is overexpressed); Saccharomyces cerevisiae [Zheng 2006]
- sinefungin (i.e. A9145, strong); Vaccinia virus [Pugh 1982]
- sinefungin (inhibits Ecm1 with modest potency); Encephalitozoon cuniculi [Zheng 2006]
- Thesit (strong inhibition); bluetongue virus [Ramadevi 1998]
- Triton X-100 (inactivation, reversible by addition of lipids: cardiolipin, phosphatidylglycerol, and especially phosphatidylserine); bluetongue virus [Ramadevi 1998]
- Zn2+ (about 30 % residual activity at 5 mM); Chikungunya virus [Kaur 2018]
- Zn2+ (strong); Vaccinia virus [Martin 1975b]

Ki:
- 0.00000018 mM for amino acid modified structure analogue of adenosyl-L-homocysteine; Vaccinia virus [Cong 1992]
- 0.00000134 mM for amino acid modified structure analogue of adenosyl-L-homocysteine; Vaccinia virus [Martin 1975a]
- 0.0000075 mM for sinefungin; Vaccinia virus [Cong 1992]
- 0.0000194 mM for sinefungin; Vaccinia virus [Martin 1975a]
- 0.00053 mM for S-adenosyl-L-homocysteine; Vaccinia virus [Cong 1992]
- 0.001 mM for S-adenosyl-L-homocysteine; Vaccinia virus [Martin 1975a]
- 0.0012 mM for S-Adenosyl-L-homocysteine sulfone; Vaccinia virus [Cong 1992]
- 0.0012 mM for S-adenosyl-L-homocysteine sulfoxide; Vaccinia virus [Cong 1992]
- 0.0012 mM for S-Tubercidinyl-L-homocysteine; Vaccinia virus [Cong 1992]
- 0.0021 mM for S-(3-deazaadenosyl)-L-homocysteine; Vaccinia virus [Cong 1992]
- 0.0026 mM for S-Aristeromycinyl-L-homocysteine; Vaccinia virus [Cong 1992]
- 0.0046 mM for S-(3'-aminoadenosyl)-L-homocysteine; Vaccinia virus [Cong 1992]
- 0.009 mM for S-(N6-Methyladenosyl)-L-homocysteine; Vaccinia virus [Cong 1992]
- 0.014 mM for S-Adenosyl-D-homocysteine; Vaccinia virus [Cong 1992]
- 0.058 mM for S-adenosyl-L-cysteine; Vaccinia virus [Cong 1992]

IC50:
- 0.000019 mM for 2,3,7,8-tetrahydroxy[1]benzopyrano[5,4,3-cde][1]benzopyran-5,10-dione (at pH 8.0 and 30°C); Severe acute respiratory syndrome-related coronavirus [Aouadi 2017]
- 0.000021 mM for sinefungin; Saccharomyces cerevisiae [Zheng 2006]
- 0.00003 mM for sinefungin (pH 7.5, 20°C); Dengue virus [Chung 2010]
- 0.00005 mM for 1,8-dihydroxyanthracen-9(10H)-one (at pH 8.0 and 30°C); Homo sapiens [Aouadi 2017]
- 0.000112 mM for sinefungin (at pH 8.0 and 30°C); Severe acute respiratory syndrome-related coronavirus [Aouadi 2017]
- 0.00032 mM for 3,3',4',5,5',7-hexahaxdroxyflavone (at pH 8.0 and 30°C); Homo sapiens [Aouadi 2017]
- 0.0004 mM for 3,3',4',5,7-pentahydroxyflavone (at pH 8.0 and 30°C); Homo sapiens [Aouadi 2017]
- 0.00074 mM for 3,3',4',5,5',7-hexahaxdroxyflavone (at pH 8.0 and 30°C); Severe acute respiratory syndrome-related coronavirus [Aouadi 2017]
- 0.001 mM for N-(2-[[(4-methoxyphenyl)methyl](pyrimidin-2-yl)amino]ethyl)-N,N-dimethylhexadecan-1-aminium (at pH 8.0 and 30°C); Homo sapiens [Aouadi 2017]
- 0.00128 mM for 1-(4-tert-butylphenyl)-N-methyl-N-[(naphthalen-1-yl)methyl]methanamine (at pH 8.0 and 30°C); Homo sapiens [Aouadi 2017]
- 0.0013 mM for 3,3',4',5,7-pentahydroxyflavone (at pH 8.0 and 30°C); Severe acute respiratory syndrome-related coronavirus [Aouadi 2017]
- 0.0015 mM for N-(2-[[(4-methoxyphenyl)methyl](pyrimidin-2-yl)amino]ethyl)-N,N-dimethylhexadecan-1-aminium (at pH 8.0 and 30°C); Severe acute respiratory syndrome-related coronavirus [Aouadi 2017]
- 0.0015 mM for sinefungin; Encephalitozoon cuniculi [Hausmann 2005]
- 0.00177 mM for S-adenosyl-homocysteine (pH 7.5, 20°C); Dengue virus [Chung 2010]
- 0.002 mM for 1,8-dihydroxyanthracen-9(10H)-one (at pH 8.0 and 30°C); Severe acute respiratory syndrome-related coronavirus [Aouadi 2017]
- 0.0023 mM for aurintricarboxylic acid (in 50 mM Tris, pH 7.0, 50 mM NaCl, 2 mM dithiothreitol, at 22°C); Dengue virus [Milani 2009]
- 0.00269 mM for sinefungin (at pH 7.3 and 25°C); Chikungunya virus [Kaur 2018]
- 0.004 mM for S-adenosyl-L-homocysteine; Encephalitozoon cuniculi [Hausmann 2005]
- 0.0042 mM for aurintricarboxylic acid (in 50 mM Tris, pH 7.0, 50 mM NaCl, 2 mM dithiothreitol, at 22°C); Wesselsbron virus [Milani 2009]
- 0.0045 mM for bis[6-(dimethylamino)-2-[(E)-2-(2,5-dimethyl-1-phenyl-1H-pyrrol-3-yl)ethenyl]-1-methylquinolin-1-ium] 4-[(3-carboxy-2-oxidonaphthalen-1-yl)methyl]-3-hydroxynaphthalene-2-carboxylate (at pH 8.0 and 30°C); Severe acute respiratory syndrome-related coronavirus [Aouadi 2017]
- 0.0051 mM for bis[6-(dimethylamino)-2-[(E)-2-(2,5-dimethyl-1-phenyl-1H-pyrrol-3-yl)ethenyl]-1-methylquinolin-1-ium] 4-[(3-carboxy-2-oxidonaphthalen-1-yl)methyl]-3-hydroxynaphthalene-2-carboxylate (at pH 8.0 and 30°C); Homo sapiens [Aouadi 2017]
- 0.0055 mM for 3,8-diamino-5-[3-[diethyl(methyl)azaniumyl]propyl]-6-phenylphenanthridin-5-ium (at pH 8.0 and 30°C); Homo sapiens [Aouadi 2017]
- 0.00572 mM for aurintricarboxylic acid (at pH 7.3 and 25°C); Chikungunya virus [Kaur 2018]
- 0.0062 mM for 1-[(4-chlorophenyl)(phenyl)methyl]-4-[(3-methylphenyl)methyl]piperazine (at pH 8.0 and 30°C); Severe acute respiratory syndrome-related coronavirus [Aouadi 2017]
- 0.0073 mM for 1-[bis(4-fluorophenyl)methyl]-4-[(2Z)-3-phenylprop-2-en-1-yl]piperazine (at pH 8.0 and 30°C); Severe acute respiratory syndrome-related coronavirus [Aouadi 2017]
- 0.0088 mM for 1-[(4-chlorophenyl)(phenyl)methyl]-4-[(3-methylphenyl)methyl]piperazine (at pH 8.0 and 30°C); Homo sapiens [Aouadi 2017]
- 0.0091 mM for 1-(diphenylmethyl)-4-[(2E)-3-phenylprop-2-en-1-yl]piperazine (at pH 8.0 and 30°C); Severe acute respiratory syndrome-related coronavirus [Aouadi 2017]
- 0.01 mM for 3,4',5,7-tetrahydroxyflavone (at pH 8.0 and 30°C); Homo sapiens [Aouadi 2017]
- 0.011 mM for 1-(4-tert-butylphenyl)-N-methyl-N-[(naphthalen-1-yl)methyl]methanamine (at pH 8.0 and 30°C); Severe acute respiratory syndrome-related coronavirus [Aouadi 2017]
- 0.0135 mM for 1-[bis(4-fluorophenyl)methyl]-4-[(2,3,4-trimethoxyphenyl)methyl]piperazine (at pH 8.0 and 30°C); Severe acute respiratory syndrome-related coronavirus [Aouadi 2017]
- 0.0137 mM for 1-[bis(4-fluorophenyl)methyl]-4-[(2,3,4-trimethoxyphenyl)methyl]piperazine (at pH 8.0 and 30°C); Homo sapiens [Aouadi 2017]
- 0.0143 mM for 1-[bis(4-fluorophenyl)methyl]-4-[(2Z)-3-phenylprop-2-en-1-yl]piperazine (at pH 8.0 and 30°C); Homo sapiens [Aouadi 2017]
- 0.0168 mM for 1-(diphenylmethyl)-4-[(2E)-3-phenylprop-2-en-1-yl]piperazine (at pH 8.0 and 30°C); Homo sapiens [Aouadi 2017]
- 0.0184 mM for (2R,6S)-2,6-dimethyl-4-[2-methyl-3-[4-(2-methylbutan-2-yl)phenyl]propyl]morpholine (at pH 8.0 and 30°C); Severe acute respiratory syndrome-related coronavirus [Aouadi 2017]
- 0.021 mM for S-adenosyl-L-homocysteine; Saccharomyces cerevisiae [Zheng 2006]
- 0.0237 mM for 3,4',5,7-tetrahydroxyflavone (at pH 8.0 and 30°C); Severe acute respiratory syndrome-related coronavirus [Aouadi 2017]
- 0.031 mM for 3,8-diamino-5-[3-[diethyl(methyl)azaniumyl]propyl]-6-phenylphenanthridin-5-ium (at pH 8.0 and 30°C); Severe acute respiratory syndrome-related coronavirus [Aouadi 2017]
- 0.035 mM for carbocyclic aza-S-adenosyl-L-methionine; Encephalitozoon cuniculi [Hausmann 2005]
- 0.03652 mM for 2-(2-[4-[(4-chlorophenyl)(phenyl)methyl]piperazin-1-yl]ethoxy)ethan-1-ol (at pH 8.0 and 30°C); Homo sapiens [Aouadi 2017]
- 0.1 mM for aza-S-adenosyl-L-methionine; Encephalitozoon cuniculi [Hausmann 2005]
- 0.1022 mM for (2-[4-[(4-chlorophenyl)(phenyl)methyl]piperazin-1-yl]ethoxy)acetic acid (at pH 8.0 and 30°C); Homo sapiens [Aouadi 2017]
- 0.159 mM for 1-(diphenylmethyl)-4-methylpiperazine hydrochloride (1:1) (at pH 8.0 and 30°C); Homo sapiens [Aouadi 2017]
- 0.2268 mM for 1-[(4-chlorophenyl)(phenyl)methyl]-4-methylpiperazine (at pH 8.0 and 30°C); Homo sapiens [Aouadi 2017]
- 1.18 mM for ribavirin (at pH 7.3 and 25°C); Chikungunya virus [Kaur 2018]

KM:
- 0.002 mM for S-adenosyl-L-methionine; Saccharomyces cerevisiae [Locht 1983]
- 0.003 mM for S-adenosyl-L-methionine (intact mRNA capping enzyme and isolated methyltransferase domain); Vaccinia virus [Higman 1994]
- 0.006 mM for S-adenosyl-L-methionine; Saccharomyces cerevisiae [Zheng 2006]
- 0.00745 mM for GTP (at pH 7.3 and 25°C); Chikungunya virus [Kaur 2018]
- 0.0075 mM for S-adenosyl-L-methionine (wild type enzyme, in 50 mM Tris-HCl (pH 7.5), 5 mM dithiothreitol, at 30°C); Vaccinia virus [Zheng 2008b]
- 0.008 mM for S-adenosyl-L-methionine (mutant enzyme K607A, in 50 mM Tris-HCl (pH 7.5), 5 mM dithiothreitol, at 30°C); Vaccinia virus [Zheng 2008b]
- 0.0095 mM for S-adenosyl-L-methionine (mutant enzyme N570A, in 50 mM Tris-HCl (pH 7.5), 5 mM dithiothreitol, at 30°C); Vaccinia virus [Zheng 2008b]
- 0.023 mM for G(5')pppR-RNA (wild type enzyme, in 50 mM Tris-HCl (pH 7.5), 5 mM dithiothreitol, at 30°C); Vaccinia virus [Zheng 2008b]
- 0.031 mM for G(5')pppR-RNA (mutant enzyme K607A, in 50 mM Tris-HCl (pH 7.5), 5 mM dithiothreitol, at 30°C); Vaccinia virus [Zheng 2008b]
- 0.033 mM for GTP (intact mRNA capping enzyme and isolated methyltransferase domain); Vaccinia virus [Higman 1994]
- 0.036 mM for GTP (isolated methyltransferase domain); Vaccinia virus [Higman 1994]
- 0.05 mM for G(5')pppR-RNA (mutant enzyme F679L, in 50 mM Tris-HCl (pH 7.5), 5 mM dithiothreitol, at 30°C); Vaccinia virus [Zheng 2008b]
- 0.07221 mM for S-adenosyl-L-methionine (at pH 7.3 and 25°C); Chikungunya virus [Kaur 2018]
- 0.074 mM for G(5')pppR-RNA (mutant enzyme N570A, in 50 mM Tris-HCl (pH 7.5), 5 mM dithiothreitol, at 30°C); Vaccinia virus [Zheng 2008b]
- 0.085 mM for G(5')pppG (intact mRNA capping enzyme); Vaccinia virus [Higman 1994]
- 0.1 mM for GpppA; Encephalitozoon cuniculi [Hausmann 2005]
- 0.101 mM for G(5')pppG (isolated methyltransferase domain); Vaccinia virus [Higman 1994]
- 0.143 mM for G(5')pppR-RNA (mutant enzyme F679N, in 50 mM Tris-HCl (pH 7.5), 5 mM dithiothreitol, at 30°C); Vaccinia virus [Zheng 2008b]
- 0.176 mM for G(5')pppR-RNA (mutant enzyme F679I, in 50 mM Tris-HCl (pH 7.5), 5 mM dithiothreitol, at 30°C); Vaccinia virus [Zheng 2008b]
- 0.18 mM for S-adenosyl-L-methionine (pH 7.5, 20°C, Michaelis constants for S-adenosyl-methionine (AdoMet) in both reactions are about 10fold lower than for their respective RNA substrates, suggesting that the rate-limiting steps in methylase reactions are associated with RNA templates); Dengue virus [Chung 2010]
- 0.183 mM for G(5')pppR-RNA (mutant enzyme R632Q, in 50 mM Tris-HCl (pH 7.5), 5 mM dithiothreitol, at 30°C); Vaccinia virus [Zheng 2008b]
- 0.2 mM for G(5')pppR-RNA (mutant enzyme K607Q, in 50 mM Tris-HCl (pH 7.5), 5 mM dithiothreitol, at 30°C); Vaccinia virus [Zheng 2008b]
- 0.218 mM for G(5')pppR-RNA (mutant enzyme E763A, in 50 mM Tris-HCl (pH 7.5), 5 mM dithiothreitol, at 30°C); Vaccinia virus [Zheng 2008b]
- 0.24 mM for GpppA; Saccharomyces cerevisiae [Zheng 2006]
- 0.255 mM for G(5')pppR-RNA (mutant enzyme F679H, in 50 mM Tris-HCl (pH 7.5), 5 mM dithiothreitol, at 30°C); Vaccinia virus [Zheng 2008b]
- 0.293 mM for G(5')pppR-RNA (mutant enzyme F679V, in 50 mM Tris-HCl (pH 7.5), 5 mM dithiothreitol, at 30°C); Vaccinia virus [Zheng 2008b]
- 0.314 mM for G(5')pppR-RNA (mutant enzyme K607R, in 50 mM Tris-HCl (pH 7.5), 5 mM dithiothreitol, at 30°C); Vaccinia virus [Zheng 2008b]
- 0.446 mM for G(5')pppR-RNA (mutant enzyme N570D, in 50 mM Tris-HCl (pH 7.5), 5 mM dithiothreitol, at 30°C); Vaccinia virus [Zheng 2008b]
- 1 mM for GTP; Encephalitozoon cuniculi [Hausmann 2005]
- 1.8 mM for G(5')pppR-RNA (pH 7.5, 20°C, Michaelis constants for S-adenosyl-methionine (AdoMet) in both reactions are about 10fold lower than for their respective RNA substrates, suggesting that the rate-limiting steps in methylase reactions are associated with RNA templates); Dengue virus [Chung 2010]
- 2.4 mM for GDP; Encephalitozoon cuniculi [Hausmann 2005]

kcat:
- 0.0000452 s-1 for GTP (at pH 7.3 and 25°C); Chikungunya virus [Kaur 2018]
- 0.000054 s-1 for S-adenosyl-L-methionine (pH 7.5, 20°C); Dengue virus [Chung 2010]
- 0.0000705 s-1 for S-adenosyl-L-methionine (at pH 7.3 and 25°C); Chikungunya virus [Kaur 2018]
- 0.0001947 s-1 for G(5')pppR-RNA (pH 7.5, 20°C); Dengue virus [Chung 2010]
- 0.0018 s-1 for G(5')pppR-RNA (mutant enzyme K607R, in 50 mM Tris-HCl (pH 7.5), 5 mM dithiothreitol, at 30°C); Vaccinia virus [Zheng 2008b]
- 0.0022 s-1 for G(5')pppR-RNA (mutant enzyme E763A, in 50 mM Tris-HCl (pH 7.5), 5 mM dithiothreitol, at 30°C); Vaccinia virus [Zheng 2008b]
- 0.003 s-1 for G(5')pppR-RNA (mutant enzyme F679H, in 50 mM Tris-HCl (pH 7.5), 5 mM dithiothreitol, at 30°C); Vaccinia virus [Zheng 2008b]
- 0.003 s-1 for G(5')pppR-RNA (mutant enzyme N570D, in 50 mM Tris-HCl (pH 7.5), 5 mM dithiothreitol, at 30°C); Vaccinia virus [Zheng 2008b]
- 0.0035 s-1 for G(5')pppR-RNA (mutant enzyme F679N, in 50 mM Tris-HCl (pH 7.5), 5 mM dithiothreitol, at 30°C); Vaccinia virus [Zheng 2008b]
- 0.004 s-1 for G(5')pppR-RNA (mutant enzyme F679I, in 50 mM Tris-HCl (pH 7.5), 5 mM dithiothreitol, at 30°C); Vaccinia virus [Zheng 2008b]
- 0.004 s-1 for G(5')pppR-RNA (mutant enzyme F679V, in 50 mM Tris-HCl (pH 7.5), 5 mM dithiothreitol, at 30°C); Vaccinia virus [Zheng 2008b]
- 0.0057 s-1 for G(5')pppR-RNA (mutant enzyme N570A, in 50 mM Tris-HCl (pH 7.5), 5 mM dithiothreitol, at 30°C); Vaccinia virus [Zheng 2008b]
- 0.007 s-1 for S-adenosyl-L-methionine (mutant enzyme N570A, in 50 mM Tris-HCl (pH 7.5), 5 mM dithiothreitol, at 30°C); Vaccinia virus [Zheng 2008b]
- 0.0073 s-1 for G(5')pppR-RNA (mutant enzyme R632Q, in 50 mM Tris-HCl (pH 7.5), 5 mM dithiothreitol, at 30°C); Vaccinia virus [Zheng 2008b]
- 0.0095 s-1 for G(5')pppR-RNA (mutant enzyme F679L, in 50 mM Tris-HCl (pH 7.5), 5 mM dithiothreitol, at 30°C); Vaccinia virus [Zheng 2008b]
- 0.016 s-1 for S-adenosyl-L-methionine (mutant enzyme K607A, in 50 mM Tris-HCl (pH 7.5), 5 mM dithiothreitol, at 30°C); Vaccinia virus [Zheng 2008b]
- 0.018 s-1 for G(5')pppR-RNA (mutant enzyme K607Q, in 50 mM Tris-HCl (pH 7.5), 5 mM dithiothreitol, at 30°C); Vaccinia virus [Zheng 2008b]
- 0.02 s-1 for G(5')pppR-RNA (mutant enzyme K607A, in 50 mM Tris-HCl (pH 7.5), 5 mM dithiothreitol, at 30°C); Vaccinia virus [Zheng 2008b]
- 0.022 s-1 for G(5')pppR-RNA (mutant enzyme E763A, in 50 mM Tris-HCl (pH 7.5), 5 mM dithiothreitol, at 30°C); Vaccinia virus [Zheng 2008b]
- 0.022 s-1 for G(5')pppR-RNA (wild type enzyme, in 50 mM Tris-HCl (pH 7.5), 5 mM dithiothreitol, at 30°C); Vaccinia virus [Zheng 2008b]
- 0.022 s-1 for S-adenosyl-L-methionine (wild type enzyme, in 50 mM Tris-HCl (pH 7.5), 5 mM dithiothreitol, at 30°C); Vaccinia virus [Zheng 2008b]
- 0.0983 s-1 for GpppA; Saccharomyces cerevisiae [Zheng 2006]

kcat/KM:
- 6070 mM-1 s-1 for GTP (at pH 7.3 and 25°C); Chikungunya virus [Kaur 2018]
- 980 mM-1 s-1 for S-adenosyl-L-methionine (at pH 7.3 and 25°C); Chikungunya virus [Kaur 2018]

Specific activity:
- 0.00000235 µmol/min/mg (purified enzyme); Saccharomyces cerevisiae [Locht 1983]
- 0.000593 µmol/min/mg (purified enzyme); Homo sapiens [Ensinger 1976]
- 0.0196 µmol/min/mg (purified D1 fragment, residues 498-844); Vaccinia virus [Higman 1994]

Function:
- malfunction (mutation defective in N-7 methylation but not 2-O'-methylation is lethal for DNV replication); Dengue virus [Dong 2010]
- malfunction (when cellular enzyme activity is experimentally reduced by 50%, the proliferation rate of nontransformed mammary epithelial cells is unchanged, whereas a subset of breast cancer cell lines exhibit reduced proliferation and increased apoptosis); Homo sapiens [Dunn 2019]
- metabolism (the enzyme in complex with RNMT-activating miniprotein catalyzes the formation of a N7-methylated guanosine cap structure on the 5' end of nascent RNA polymerase II transcripts. The mRNA cap protects the primary transcript from exonucleases and recruits cap binding complexes that mediate RNA processing, export and translation); Homo sapiens [Bueren-Calabuig 2019]
- physiological function (N7 cap methylation is essential for viral replication); West Nile virus [Dong 2008]
- physiological function (mRNA guanosine cap by RNA guanine-7-methyltransferase is rate-limiting for cellular cap-methyltransferase activity, and enhancing this activity promotes cyclin D1 expression and cell formation); Homo sapiens [Cowling 2009]

Localisation:
- cytoplasm; Homo sapiens [Trotman 2017]
- cytoplasm (70% of total activity, 1/3 of which is losely associated to ribosomes); Homo sapiens [Ensinger 1976]
- membrane (lipid-binding site, membrane binding activity of wild-type and diverse mutants); bluetongue virus [Ramadevi 1998]
- mitochondrion (of infected BHK cells); Semliki forest virus [Cross 1983]
- nucleus; Homo sapiens [Trotman 2017]
- nucleus (30% of total activity); Homo sapiens [Ensinger 1976]
- nucleus (GFP-fusion protein analysis); Homo sapiens [Wen 2000]
- nucleus (nuclear localization is required for cell viability, targeting localization signal sequences are 80KKRK, 103KKRKR, and 126KRK); Homo sapiens [Shafer 2005]
- viral nucleocapsid; Vaccinia virus, Avian orthoavulavirus 1, bluetongue virus [Pugh 1982, Martin 1975a, Martin 1975b, Ensinger 1975, Cong 1992, Martin 1976, Pugh 1977, Goswami 1982, Monroy 1978, Ramadevi 1998]

Source tissue:
- breast cancer cell; Homo sapiens [Dunn 2019]
- BT-549 cell; Homo sapiens [Dunn 2019]
- CAMA-1 cell; Homo sapiens [Dunn 2019]
- cell suspension culture; Homo sapiens, Neurospora crassa, Mus musculus, Saccharomyces cerevisiae [Ensinger 1976, Germershausen 1978, Goswami 1982, Locht 1983]
- HCC-1500 cell; Homo sapiens [Dunn 2019]
- HCC-1569 cell; Homo sapiens [Dunn 2019]
- HCC-1806 cell; Homo sapiens [Dunn 2019]
- HCC-38 cell; Homo sapiens [Dunn 2019]
- HeLa cell; Homo sapiens [Shafer 2005]
- IMEC cell; Homo sapiens [Cowling 2009]
- JIMT-1 cell; Homo sapiens [Dunn 2019]
- mammary epithelial cell; Homo sapiens [Dunn 2019]
- mammary epithelial cell line; Homo sapiens [Cowling 2009]
- MCF-7 cell; Homo sapiens [Dunn 2019]
- MDA-MB-231 cell; Homo sapiens [Dunn 2019]
- mycelium; Neurospora crassa [Germershausen 1978]
- NCI-H460 cell; Homo sapiens [Dunn 2019]
- T-47D cell; Homo sapiens [Dunn 2019]
- U2-OS cell; Homo sapiens [Trotman 2017]
- ZR-75-1 cell; Homo sapiens [Dunn 2019]
- zygote; Xenopus laevis [Yokoska 2000]

Variants:
- construction of carboxyl-truncated D1 genes, amino acid 1-666 and 1-425: 347 residues are sufficient for activity; Vaccinia virus [Cong 1992]
- construction of knock-down HeLa cells S3, gene inactivation by small interference RNA in HeLa cells results in apoptosis; Homo sapiens [Shafer 2005]
- exchange for alanine at single sites within the methyltransferase domain fragment of D1, loss of activity when exchanged hits His682 and Tyr683, active site; Vaccinia virus [Mao 1994]
- exchange of 8 residues for alanine in the D1 fragment, amino acids 498-844; Vaccinia virus [Mao 1996]
- mapping of lipid-binding site, membrane binding activity of wild-type and diverse constructed mutants; bluetongue virus [Ramadevi 1998]
- residues Lys-54, Asp-70, Asp-78, and Asp-94 that comprise the S-adenosyl-L-methionine-binding pocket are all essential for Ecm1 function in yeast, i.e. alanine substitutions at each of these positions are lethal, loss of function caused by the elimination of Phe-141 attests to the importance of its van der Waals interactions with the guanosine methyl acceptor seen in the Ecm1-GTP cocrystal; Encephalitozoon cuniculi [Hausmann 2005]
- C173A/S174A modest defect, grows well at 19, 30 and 34°C, but very slowly at 37°C; Vaccinia virus [Schwer 2006]
- C382Y (15-50% of wild-type activity); Severe acute respiratory syndrome-related coronavirus [Jin 2013]
- C382Y 72% of wild-type methylation activity; Severe acute respiratory syndrome-related coronavirus [Chen 2013]
- C414R (mutation abolishes the N7-MTase activity on GTP); Severe acute respiratory syndrome-related coronavirus [Jin 2013]
- C414R complete loss of methylation activity; Severe acute respiratory syndrome-related coronavirus [Chen 2013]
- C416R (mutation abolishes the N7-MTase activity on GTP); Severe acute respiratory syndrome-related coronavirus [Jin 2013]
- D122A/S123A (site-directed mutagenesis, complementation of the yeast abd1DELTA mutant at 25°C and 30°C, only slightly at 37°C); Encephalitozoon cuniculi [Fabrega 2004]
- D144A (TbCmt1 mutant shows 5% of wild-type activity); Trypanosoma brucei [Hall 2006]
- D146A (mutant completely loses the N-7 activity (methylation of N-7 position of guanine) and 2'-O methylation activity. Mutation defective in N-7 methylation is lethal for DNV replication); Dengue virus [Dong 2010]
- D1924A (the mutant shows severely reduced activity compared to the wild type enzyme); Sudan ebolavirus [Martin 2018]
- D192A/S193A temperature-sensitive vD12 allele, near-lethality, only grows very slowly at 19°C; Vaccinia virus [Schwer 2006]
- D243A (the point mutation in the ExoN domain does not significantly interfere with the N7-MTase function); Severe acute respiratory syndrome-related coronavirus [Chen 2009]
- D243A 79% of wild-type methylation activity; Severe acute respiratory syndrome-related coronavirus [Chen 2013]
- D273A 97% of wild-type methylation activity; Severe acute respiratory syndrome-related coronavirus [Chen 2013]
- D330A (the mutation does not affect viral replication, sensitivity to mutagen, or inhibition by interferon-beta compared to the wild type); Murine hepatitis virus [Case 2016]
- D331A (mutation abolishes the N7-MTase activity on GTP); Severe acute respiratory syndrome-related coronavirus [Jin 2013]
- D331A (the mutation destroys the MTase activity of nsp14 in vivo); Severe acute respiratory syndrome-related coronavirus [Chen 2009]
- D331A complete loss of methylation activity; Severe acute respiratory syndrome-related coronavirus [Chen 2013]
- D331E 70% of wild-type methylation activity; Severe acute respiratory syndrome-related coronavirus [Chen 2013]
- D331Y (mutation abolishes the N7-MTase activity on GTP); Severe acute respiratory syndrome-related coronavirus [Jin 2013]
- D331Y complete loss of methylation activity; Severe acute respiratory syndrome-related coronavirus [Chen 2013]
- D352A (15-50% of wild-type activity); Severe acute respiratory syndrome-related coronavirus [Jin 2013]
- D352A 47% of wild-type methylation activity; Severe acute respiratory syndrome-related coronavirus [Chen 2013]
- D52A/L53A modest defect, grows well at 30°C, but slowly at 34°C and not at 37°C; Vaccinia virus [Schwer 2006]
- D545A (the mutant has 102% of wild type activity); Vaccinia virus [Zheng 2008a]
- D598E (the mutant enzyme has 1% of wild type activity); Vaccinia virus [Zheng 2008b]
- D598N (the mutant enzyme hasless than 1% of wild type activity); Vaccinia virus [Zheng 2008b]
- D604E (the mutant enzyme has 112% of wild type activity); Vaccinia virus [Zheng 2008b]
- D604N (the mutant enzyme has less than 1% of wild type activity); Vaccinia virus [Zheng 2008b]
- D620E (the mutant enzyme has 59% of wild type activity); Vaccinia virus [Zheng 2008b]
- D620N (the mutant enzyme has 11% of wild type activity); Vaccinia virus [Zheng 2008b]
- D63A (inactive); Chikungunya virus [Kaur 2018]
- D657A (the mutant enzyme has 112% of wild type activity); Vaccinia virus [Zheng 2008b]
- D676A (the mutant enzyme has less than 1% of wild type activity); Vaccinia virus [Zheng 2008b]
- D676E (the mutant enzyme has 40% of wild type activity); Vaccinia virus [Zheng 2008b]
- D676N (the mutant enzyme has less than 1% of wild type activity); Vaccinia virus [Zheng 2008b]
- D70A (lethal); Encephalitozoon cuniculi [Zheng 2006]
- D70A (lethal, suppresses methyltransferase activity to less than 3% of the wild-type level, in vivo lethality correlates with loss of catalytic activity); Encephalitozoon cuniculi [Hausmann 2005]
- D70E (grows as well as the wild-type ECM1 strain at all temperatures); Encephalitozoon cuniculi [Zheng 2006]
- D70E (growth at all temperatures); Encephalitozoon cuniculi [Hausmann 2005]
- D70N (lethal); Encephalitozoon cuniculi [Hausmann 2005, Zheng 2006]
- D78A (lethal); Encephalitozoon cuniculi [Zheng 2006]
- D78A (lethal, suppresses methyltransferase activity to less than 3% of the wild-type level, in vivo lethality correlates with loss of catalytic activity); Encephalitozoon cuniculi [Hausmann 2005]
- D78A (site-directed mutagenesis, no complementation of the yeast abd1DELTA mutant at 30°C and 37°C, but at 25°C); Encephalitozoon cuniculi [Fabrega 2004]
- D78E (growth at all temperatures except at 37°C); Encephalitozoon cuniculi [Hausmann 2005]
- D78E (no growth at 37°C); Encephalitozoon cuniculi [Zheng 2006]
- D78N (growth at all temperatures); Encephalitozoon cuniculi [Hausmann 2005]
- D78N (lethal); Encephalitozoon cuniculi [Zheng 2006]
- D80A (TbCmt1 mutant is unable to support methylation at levels of input protein sufficient to convert all the input substrate to the methylated form by wild-type TbCmt1, specific activity is less than 0.1% of the wild-type activity); Trypanosoma brucei [Hall 2006]
- D90A/E92A (the point mutation in the ExoN domain does not significantly interfere with the N7-MTase function); Severe acute respiratory syndrome-related coronavirus [Chen 2009]
- D90A/E92A 93% of wild-type methylation activity; Severe acute respiratory syndrome-related coronavirus [Chen 2013]
- D94A (lethal); Encephalitozoon cuniculi [Zheng 2006]
- D94A (site-directed mutagenesis, no complementation of the yeast abd1DELTA mutant, mutation is lethal in vivo); Encephalitozoon cuniculi [Fabrega 2004]
- D94A (suppresses methyltransferase activity to less than 3% of the wild-type level, in vivo lethality correlates with loss of catalytic activity); Encephalitozoon cuniculi [Hausmann 2005]
- D94E (grows as well as the wild-type ECM1 strain at all temperatures); Encephalitozoon cuniculi [Zheng 2006]
- D94E (growth at all temperatures); Encephalitozoon cuniculi [Hausmann 2005]
- D94N (lethal); Encephalitozoon cuniculi [Hausmann 2005, Zheng 2006]
- E104A/G11A modest defect, grows well at 19, 30 and 34 °C, but slowly at 37°C; Vaccinia virus [Schwer 2006]
- E149A (the mutant shows about 1% N7 MTase activity as compared to the wild type protein); West Nile virus [Dong 2008]

Enzyme: EC 2.1.1.56: mRNA (guanine-N7)-methyltransferase.

References:
[Pugh 1982] Pugh, C.S.G.; Borchardt, R.T. Effects of S-adenosylhomocysteine analogues on vaccinia viral messenger ribonucleic acid synthesis and methylation (1982), Biochemistry, 21, 1535-1541.
[Cross 1983] Cross, R.K. Identification of a unique guanine-7-methyltransferase in Semliki Forest virus (SFV) infected cell extracts (1983), Virology, 130, 452-463.
[Martin 1975a] Martin, S.A.; Paoletti, E.; Moss, B. Purification of mRNA guanylyltransferase and mRNA (guanine-7-) methyltransferase from vaccinia virions (1975), J. Biol. Chem., 250, 9322-9329.
[Martin 1975b] Martin, S.A.; Moss, B. Modification of RNA by mRNA guanylyltransferase and mRNA (guanine-7-)methyltransferase from vaccinia virions (1975), J. Biol. Chem., 250, 9330-9335.
[Ensinger 1975] Ensinger, M.J.; Martin, S.A.; Paoletti, E.; Moss, B. Modification of the 5-terminus of mRNA by soluble guanylyl and methyl transferases from vaccinia virus (1975), Proc. Natl. Acad. Sci. USA, 72, 2525-2529.
[Cong 1992] Cong, P.; Shuman, S. Methyltransferase and subunit association domains of vaccinia virus mRNA capping enzyme (1992), J. Biol. Chem., 267, 16424-16429.
[Ensinger 1976] Ensinger, M.J.; Moss, B. Modification of the 5 terminus of mRNA by an RNA (guanine-7-)-methyltransferase from HeLa cells (1976), J. Biol. Chem., 251, 5283-5291.
[Martin 1976] Martin, S.A.; Moss, B. mRNA guanylyltransferase and mRNA (guanine-7-)-methyltransferase from vaccinia virions. Donor and acceptor substrate specificites (1976), J. Biol. Chem., 251, 7313-7321.
[Pugh 1977] Pugh, C.S.; Borchardt, R.T.; Stone, H.O. Inhibition of Newcastle disease virion messenger RNA (guanine-7-)-methyltransferase by analogues of S-adenosylhomocysteine (1977), Biochemistry, 16, 3928-3932.
[Germershausen 1978] Germershausen, J.; Goodman, D.; Somberg, E.W. 5 Cap methylation of homologous poly A(+) RNA by a RNA (guanine-7) methyltransferase from Neurospora crassa (1978), Biochem. Biophys. Res. Commun., 82, 871-878.
[Goswami 1982] Goswami, B.B.; Crea, R.; Van Boom, J.H.; Sharma, O.K. 2-5-Linked oligo(adenylic acid) and its analogs. A new class of inhibitors of mRNA methylation (1982), J. Biol. Chem., 257, 6867-6870.
[Locht 1983] Locht, C.; Beaudart, J.L.; Delcour, J. Partial purification and characterization of mRNA (guanine-7-) methyltransferase from the yeast Saccharomyces cerevisiae (1983), Eur. J. Biochem., 134, 117-121.
[Monroy 1978] Monroy, G.; Spencer, E.; Hurwitz, J. Purification of mRNA guanylyltransferase from vaccinia virions (1978), J. Biol. Chem., 253, 4481-4489.
[Ramadevi 1998] Ramadevi, N.; Burroughs, N.J.; Mertens, P.P.C.; Jones, I.M. Capping and methylation of mRNA by purified recombinant VP4 protein of bluetongue virus (1998), Proc. Natl. Acad. Sci. USA, 95, 13537-13542.
[Higman 1994] Higman, M.A.; Christen, L.A.; Niles, E.G. The mRNA (guanine-7-)methyltransferase domain of the vaccinia virus mRNA capping enzyme. Expression in Escherichia coli and structural and kinetic comparison to the intact capping enzyme (1994), J. Biol. Chem., 269, 14974-14981.
[Mao 1994] Mao, X.; Shuman, S. Intrinsic RNA (guanine-7) methyltransferase activity of the vaccinia virus capping enzyme D1 subunit is stimulated by the D12 subunit. Identification of amino acid residues in the D1 protein required for subunit association and methyl group transfer (1994), J. Biol. Chem., 269, 24472-24479.
[Yokoska 2000] Yokoska, J.i.; Tsukamoto, T.; Miura, K.i.; Shiokawa, K.; Mizumoto, K. Cloning and characterization of mRNA capping enzyme and mRNA (guanine-7-)-methyltransferase cDNAs from Xenopus laevis (2000), Biochem. Biophys. Res. Commun., 268, 617-624.
[Wen 2000] Wen, Y.; Shatkin, A.J. Cap methyltransferase selective binding and methylation of GpppG-RNA are stimulated by importin-alpha (2000), Genes Dev., 14, 2944-2949.
[Mao 1996] Mao, X.; Shuman, S. Vaccinia virus mRNA (guanine-7-)methyltransferase: mutational effects on cap methylation and AdoHcy-dependent photo-crosslinking of the cap to the methyl acceptor site (1996), Biochemistry, 35, 6900-6910.
[Fabrega 2004] Fabrega, C.; Hausmann, S.; Shen, V.; Shuman, S.; Lima, C.D. Structure and mechanism of mRNA cap (guanine-N7) methyltransferase (2004), Mol. Cell, 13, 77-89.
[Shafer 2005] Shafer, B.; Chu, C.; Shatkin, A.J. Human mRNA cap methyltransferase: alternative nuclear localization signal motifs ensure nuclear localization required for viability (2005), Mol. Cell. Biol., 25, 2644-2649.
[Hausmann 2005] Hausmann, S.; Zheng, S.; Fabrega, C.; Schneller, S.W.; Lima, C.D.; Shuman, S. Encephalitozoon cuniculi mRNA cap (guanine N-7) methyltransferase: methyl acceptor specificity, inhibition BY S-adenosylmethionine analogs, and structure-guided mutational analysis (2005), J. Biol. Chem., 280, 20404-20412.
[Zheng 2006] Zheng, S.; Hausmann, S.; Liu, Q.; Ghosh, A.; Schwer, B.; Lima, C.D.; Shuman, S. Mutational analysis of Encephalitozoon cuniculi mRNA cap (guanine-N7) methyltransferase, structure of the enzyme bound to sinefungin, and evidence that cap methyltransferase is the target of sinefungins antifungal activity (2006), J. Biol. Chem., 281, 35904-35913.
[Hall 2006] Hall, M.P.; Ho, C.K. Characterization of a Trypanosoma brucei RNA cap (guanine N-7) methyltransferase (2006), RNA, 12, 488-497.
[Schwer 2006] Schwer, B.; Shuman, S. Genetic analysis of poxvirus mRNA cap methyltransferase: suppression of conditional mutations in the stimulatory D12 subunit by second-site mutations in the catalytic D1 subunit (2006), Virology, 352, 145-156.
[Zheng 2008a] Zheng, S.; Shuman, S. Mutational analysis of vaccinia virus mRNA cap (guanine-N7) methyltransferase reveals essential contributions of the N-terminal peptide that closes over the active site (2008), RNA, 14, 2297-2304.
[Milani 2009] Milani, M.; Mastrangelo, E.; Bollati, M.; Selisko, B.; Decroly, E.; Bouvet, M.; Canard, B.; Bolognesi, M. Flaviviral methyltransferase/RNA interaction: structural basis for enzyme inhibition (2009), Antiviral Res., 83, 28-34.
[Selisko 2010] Selisko, B.; Peyrane, F.F.; Canard, B.; Alvarez, K.; Decroly, E. Biochemical characterization of the (nucleoside-2'O)-methyltransferase activity of dengue virus protein NS5 using purified capped RNA oligonucleotides (7Me)GpppAC(n) and GpppAC(n) (2010), J. Gen. Virol., 91, 112-121.
[Dong 2008] Dong, H.; Ren, S.; Zhang, B.; Zhou, Y.; Puig-Basagoiti, F.; Li, H.; Shi, P.Y. West Nile virus methyltransferase catalyzes two methylations of the viral RNA cap through a substrate-repositioning mechanism (2008), J. Virol., 82, 4295-4307.
[Cowling 2009] Cowling, V.H. Enhanced mRNA cap methylation increases cyclin D1 expression and promotes cell transformation (2009), Oncogene, 29, 930-936.
[Chen 2009] Chen, Y.; Cai, H.; Pan, J.; Xiang, N.; Tien, P.; Ahola, T.; Guo, D. Functional screen reveals SARS coronavirus nonstructural protein nsp14 as a novel cap N7 methyltransferase (2009), Proc. Natl. Acad. Sci. USA, 106, 3484-3489.
[Zheng 2008b] Zheng, S.; Shuman, S. Structure-function analysis of vaccinia virus mRNA cap (guanine-N7) methyltransferase (2008), RNA, 14, 696-705.
[Chung 2010] Chung, K.Y.; Dong, H.; Chao, A.T.; Shi, P.Y.; Lescar, J.; Lim, S.P. Higher catalytic efficiency of N-7-methylation is responsible for processive N-7 and 2-O methyltransferase activity in dengue virus (2010), Virology, 402, 52-60.
[Dong 2010] Dong, H.; Chang, D.C.; Xie, X.; Toh, Y.X.; Chung, K.Y.; Zou, G.; Lescar, J.; Lim, S.P.; Shi, P.Y. Biochemical and genetic characterization of dengue virus methyltransferase (2010), Virology, 405, 568-578.
[Sun 2014] Sun, Y.; Wang, Z.; Tao, J.; Wang, Y; Wu, A; Yang, Z.; Wang, K.; Shi, L.; Chen, Y.; Guo, D. Yeast-based assays for the high-throughput screening of inhibitors of coronavirus RNA cap guanine-N7-methyltransferase (2014), Antiviral Res., 104, 156-164.
[Chen 2013] Chen, Y.; Tao, J.; Sun, Y.; Wu, A.; Su, C.; Gao, G.; Cai, H.; Qiu, S., Wu, Y.; Ahola, T., Guo, D. Structure-function analysis of severe acute respiratory syndrome coronavirus RNA cap guanine-N7-methyltransferase (2013), J. Virol., 87, 6296-6305.
[Jin 2013] Jin, X.; Chen, Y.; Sun, Y.; Zeng, C.; Wang, Y.; Tao, J.; Wu, A.; Yu, X.; Zhang, Z.; Tian, J.; Guo, D. Characterization of the guanine-N7 methyltransferase activity of coronavirus nsp14 on nucleotide GTP (2013), Virus Res., 176, 45-52.
[Aouadi 2017] Aouadi, W.; Eydoux, C.; Coutard, B.; Martin, B.; Debart, F.; Vasseur, J.J.; Contreras, J.M.; Morice, C.; Querat, G.; Jung, M.L.; Canard, B.; Guillemot, J.C.; Decroly, E. Toward the identification of viral cap-methyltransferase inhibitors by fluorescence screening assay (2017), Antiviral Res., 144, 330-339 .
[Case 2016] Case, J.B.; Ashbrook, A.W.; Dermody, T.S.; Denison, M.R. Mutagenesis of S-adenosyl-L-methionine-binding residues in coronavirus nsp14 N7-methyltransferase demonstrates differing requirements for genome translation and resistance to innate immunity (2016), J. Virol., 90, 7248-7256 .
[Trotman 2017] Trotman, J.B.; Giltmier, A.J.; Mukherjee, C.; Schoenberg, D.R. RNA guanine-7 methyltransferase catalyzes the methylation of cytoplasmically recapped RNAs (2017), Nucleic Acids Res., 45, 10726-10739 .
[Martin 2018] Martin, B.; Coutard, B.; Guez, T.; Paesen, G.C.; Canard, B.; Debart, F.; Vasseur, J.J.; Grimes, J.M.; Decroly, E. The methyltransferase domain of the Sudan ebolavirus L protein specifically targets internal adenosines of RNA substrates, in addition to the cap structure (2018), Nucleic Acids Res., 46, 7902-7912 .
[Bueren-Calabuig 2019] Bueren-Calabuig, J.A.; G Bage, M.; Cowling, V.H.; Pisliakov, A.V. Mechanism of allosteric activation of human mRNA cap methyltransferase (RNMT) by RAM insights from accelerated molecular dynamics simulations (2019), Nucleic Acids Res., 47, 8675-8692 .
[Dunn 2019] Dunn, S.; Lombardi, O.; Lukoszek, R.; Cowling, V.H. Oncogenic PIK3CA mutations increase dependency on the mRNA cap methyltransferase, RNMT, in breast cancer cells (2019), Open Biology, 9, 190052 .
[Kaur 2018] Kaur, R.; Mudgal, R.; Narwal, M.; Tomar, S. Development of an ELISA assay for screening inhibitors against divalent metal ion dependent alphavirus capping enzyme (2018), Virus Res., 256, 209-218 .